Reaction: S-Adenosyl-L-methionine + 1,3,7-Trimethyluric acid <-> S-Adenosyl-L-homocysteine + Theacrine (SABIO-RK)

Camellia assamica: Methyltransferases (EC 2.1.1), TCS (A0A6C0WW36). Source: Identification and characterization of N9-methyltransferase involved in converting caffeine into non-stimulatory theacrine in tea (PMID 32193380).
  - S-Adenosyl-L-methionine + 1,3,7-Trimethyluric acid => S-Adenosyl-L-homocysteine + Theacrine; tissue leaf
  - S-Adenosyl-L-methionine + 1,3,7-Trimethyluric acid => Theacrine + S-Adenosyl-L-homocysteine; tissue leaf
Camellia assamica: Methyltransferases (EC 2.1.1), CS (A0A6C0WW38). Source: Identification and characterization of N9-methyltransferase involved in converting caffeine into non-stimulatory theacrine in tea (PMID 32193380).
  - S-Adenosyl-L-methionine + 1,3,7-Trimethyluric acid => Theacrine + S-Adenosyl-L-homocysteine; tissue leaf
Camellia assamica: Methyltransferases (EC 2.1.1), TBS (A0A6C0WX00). Source: Identification and characterization of N9-methyltransferase involved in converting caffeine into non-stimulatory theacrine in tea (PMID 32193380).
  - 1,3,7-Trimethyluric acid + S-Adenosyl-L-methionine => Theacrine + S-Adenosyl-L-homocysteine; tissue leaf